# ABL1-MYBPC1 complex

Organism: Homo sapiens
Source: CORUM
Cell line: Jurkat cells, L1210 cells
Purification: coimmunoprecipitation; western blot; Identification by mass spectrometry
Reference: PMID 34508625

Subunits (2):
- ABL1 (ABL proto-oncogene 1, non-receptor tyrosine kinase): Tyrosine-protein kinase ABL1
- MYBPC1 (myosin binding protein C1): Myosin-binding protein C, slow-type

Functions: actin binding; myosin binding; protein tyrosine kinase binding
Disease: ABL1 is involved in T-cell acute lymphoblastic leukemia (T-ALL) (PMID: 34508625).
Drugs: The ABL1-specific inhibitor Nilotinib significantly reduced the leukemia cell migration of Jurkat and L1210 cells induced by CXCL12 in vitro and infiltration into spleen in vivo, indicating the possible application of Nilotinib in T-ALL treatment (PMID: 34508625).
